3-deoxy-D-manno-octulosonate biosynthesis in Chlamydia trachomatis serovar A (strain ATCC VR-571B / DSM 19440 / HAR-13)

Class: Carbohydrate biosynthesis

Sub-pathway: 3-deoxy-D-manno-octulosonate from D-ribulose 5-phosphate
Step 2 of 3: 2-dehydro-3-deoxyphosphooctonate aldolase, gene kdsA (CTA_0711), UniProt Q3KL39, EC 2.5.1.55
  D-arabinose 5-phosphate + phosphoenolpyruvate + H2O = 3-deoxy-alpha-D-manno-2-octulosonate-8-phosphate + phosphate [RHEA:14053]
  Location: Cytoplasm
  Evidence for the pathway: by sequence model
